lipoarabinomannan
Homo sapiens, Comparative Toxicogenomics Database, MeSH C050016

Lipoarabinomannan results in increased secretion of protein:
- CXCL8 (PMID 12176910)

Lipoarabinomannan results in decreased expression of protein:
- CXCR2 (PMID 10950785)

Interactions in context:
- CSF2 protein promotes the reaction [lipoarabinomannan results in increased secretion of CXCL8 protein] (PMID 12176910)
